# CodY regulon

Organism: Paenibacillus sp. JDR-2
Source: RegPrecise 3
Regulator type: Transcription factor
Size: 21 genes in 6 operons
Method: comparative genomics reconstruction; positions are relative to the first gene's start codon

Regulated operons:
- Pjdr2_1025-leuA. Site: AATTGACAGAATATT at -607 (score 4.6). Genes: Pjdr2_1025: Hypothetical protein; leuA (Pjdr2_1026): 2-isopropylmalate synthase (EC 2.3.3.13).
- metI-metC. Site: AACTTTATGAAAATT at -6 (score 4.4). Genes: metI (Pjdr2_4798): Cystathionine gamma-synthase (EC 2.5.1.48); metC (Pjdr2_4797): Cystathionine beta-lyase (EC 4.4.1.8).
- suhB. Site: AATATTTTAAAAATA at -129 (score 4.6). Genes: suhB (Pjdr2_0817): Inositol-1-monophosphatase (EC 3.1.3.25).
- ushA. Site: AATTTTCAGATAATT at -96 (score 5.2). Genes: ushA (Pjdr2_0438): 5'-nucleotidase (EC 3.1.3.5).
- Pjdr2_3723-Pjdr2_3722-Pjdr2_3721-Pjdr2_3720-Pjdr2_3719-Pjdr2_3718-Pjdr2_3717. Site: AATTTACAAAAAATT at -131 (score 4.8). Genes: Pjdr2_3723: Oligopeptide/dipeptide ABC transporter, periplasmic component; Pjdr2_3722: Oligopeptide/dipeptide ABC transporter, permease components; Pjdr2_3721: Oligopeptide/dipeptide ABC transporter, permease components; Pjdr2_3720: Oligopeptide/dipeptide ABC transporter, ATPase subunit; Pjdr2_3719: Oligopeptide/dipeptide ABC transporter, ATPase subunit; Pjdr2_3718: Hydrolase (HAD superfamily)-like protein; Pjdr2_3717: Transcriptional regulator, LacI family.
- crnA-Pjdr2_6137-Pjdr2_6136-Pjdr2_6135-Pjdr2_6134-Pjdr2_6133-wrbA-codA. Sites: AATTGTGTGAAAATT at -199 (score 4.7); AATATTCAGAAAATT at -103 (score 5.3). Genes: crnA (Pjdr2_6138): Creatininase (EC 3.5.2.10); Pjdr2_6137: Nitrate/sulfonate/bicarbonate ABC transporter ATP-binding protein; Pjdr2_6136: FAD linked oxidase domain protein; Pjdr2_6135: Nitrate/sulfonate/bicarbonate ABC transporter permease; Pjdr2_6134: Amidohydrolase 3; Pjdr2_6133: Nitrate/sulfonate/bicarbonate ABC transporter substrate-binding protein; wrbA (Pjdr2_6132): Flavoprotein WrbA; codA (Pjdr2_6131): Cytosine deaminase (EC 3.5.4.1).

Biological process: Amino acid metabolism
Effector: Guanosine triphosphate; Branched-chain amino acids
Regulator family: CodY
Regulator locus tag: Pjdr2_3461
Regulog: CodY - Bacillales
